ZNF207: innate immunity interactions
Curated in InnateDB. Organism: Homo sapiens.

- ZNF207 interacts with EGR1 (physical association; ZNF207 dna). chromatin immunoprecipitation assay, prostate cancer cell line, PMID 19032775